Organism: Heliobacterium modesticaldum (strain ATCC 51547 / Ice1)

Sub-pathway: (R)-pantoate from 3-methyl-2-oxobutanoate
Step 1 of 2: 3-methyl-2-oxobutanoate hydroxymethyltransferase, gene panB (Helmi_26580), UniProt B0TC10, EC 2.1.2.11
  (6R)-5,10-methylene-5,6,7,8-tetrahydrofolate + 3-methyl-2-oxobutanoate + H2O = 2-dehydropantoate + (6S)-5,6,7,8-tetrahydrofolate [RHEA:11824]
  Cofactors: Mg(2+)
  Location: Cytoplasm
  Function: Catalyzes the reversible reaction in which hydroxymethyl group from 5,10-methylenetetrahydrofolate is transferred onto alpha-ketoisovalerate to form ketopantoate.
  Evidence for the pathway: by sequence model

Sub-pathway: beta-alanine from L-aspartate
Step 1 of 1: Aspartate 1-decarboxylase, gene panD (Helmi_12600), UniProt B0TBP6, EC 4.1.1.11
  L-aspartate + H(+) = beta-alanine + CO2 [RHEA:19497]
  Cofactors: pyruvate
  Location: Cytoplasm
  Evidence for the pathway: by sequence model

Sub-pathway: (R)-pantothenate from (R)-pantoate and beta-alanine
Step 1 of 1: Pantothenate synthetase, gene panC (Helmi_12590), UniProt B0TBP5, EC 6.3.2.1
  (R)-pantoate + beta-alanine + ATP = (R)-pantothenate + AMP + diphosphate + H(+) [RHEA:10912]
  Location: Cytoplasm
  Function: Catalyzes the condensation of pantoate with beta-alanine in an ATP-dependent reaction via a pantoyl-adenylate intermediate.
  Evidence for the pathway: by sequence model

Pathway: (R)-pantothenate biosynthesis (cofactor biosynthesis) in Heliobacterium modesticaldum (strain ATCC 51547 / Ice1).
